RHEA:53712: heme ligase

Enzyme classification: EC 4.99.1.8, heme ligase
Equation: 2 Fe(III)-heme b = beta-hematin
Participants:
- 2 x Fe(III)-heme b [ferriheme b(1−)]: CHEBI:55376; formula C34H30FeN4O4, charge -1; SMILES C=CC1=C(C)C2=Cc3c(C=C)c(C)c4n3[Fe-]35n6c(c(C)c(CCC(=O)[O-])c6=CC6=[N+]3C(=C4)C(C)=C6CCC(=O)[O-])=CC1=[N+]25
- beta-hematin [β-hematin]: CHEBI:55377; formula C68H60Fe2N8O8, charge -2; SMILES C=CC1=C(C)C2=Cc3c(C=C)c(C)c4n3[Fe-2]356OC(=O)CCc7c(C)c8n9c7=CC7=[N+]%10C(=Cc%11c(C)c(C=C)c%12n%11[Fe-2]9%10(OC(=O)CCC9=C(C)C(=C4)[N+]3=C9C=c3c(CCC(=O)[O-])c(C)c(n35)=CC1=[N+]26)[N+]1=C(C=8)C(C=C)=C(C)C1=C%12)C(C)=C7CCC(=O)[O-]
Reaction SMILES (left to right): C=CC1=C(C)/C2=C/C3=C(C=C)C(C)=C4/C=C5/C(C)=C(CCC(=O)[O-])C6=[N+]5[Fe-]5(N43)N3C(=C6)C(CCC(=O)[O-])=C(C)/C3=C/C1=[N+]25.C=CC1=C(C)/C2=C/C3=C(C=C)C(C)=C4/C=C5/C(C)=C(CCC(=O)[O-])C6=[N+]5[Fe-]5(N43)N3C(=C6)C(CCC(=O)[O-])=C(C)/C3=C/C1=[N+]25>>C=CC1=C(C)/C2=C/C3=C(C=C)C(C)=C4/C=C5/C(C)=C(CCC(=O)[O-])C6=[N+]5[Fe-2]57(OC(=O)CC/C8=C(\C)C9=CC%10=C(C)C(C=C)=C%11/C=C%12/C(C)=C(C=C)C%13=[N+]%12[Fe-2]%12(OC(=O)CC/C%14=C(C)/C(=C/C1=[N+]25)N7C%14=C6)(N%10%11)N1C(=C\%13)/C(C)=C(CCC(=O)[O-])\C1=C/C8=[N+]/9%12)N43
Status: approved, chemically balanced.
Cross-references: MetaCyc RXN-10785

Enzymes curated in Swiss-Prot (1 proteins, 1 organisms):
- Plasmodium falciparum (isolate 3D7): HDP, Heme ligase (Q8IL04; experimental; PMID:18437218, PMID:25138161, PMID:28949547)

Literature: PMID:18437218
